MNXR162036: Phospholipid: diacylglycerol acyltransferase (16:0/14:0/16:0)

Reaction: 1,2-Diacyl-sn-glycerol(16:0/14:0) + 1,2-dihexadecanoyl-sn-glycero-3-phosphoethanolamine = Triacylglycerol (16:0/14:0/16:0) + 1-hexadecanoyl-sn-glycero-3-phosphoethanolamine
Not balanced or not checked.
Compounds:
- 1,2-Diacyl-sn-glycerol(16:0/14:0) (MNXM1091510; biggM:12dgr160140)
- 1,2-dihexadecanoyl-sn-glycero-3-phosphoethanolamine (MNXM32178; chebi:73005), C37H74NO8P, charge 0, SMILES CCCCCCCCCCCCCCCC(=O)OC[C@H](COP(=O)([O-])OCC[NH3+])OC(=O)CCCCCCCCCCCCCCC
- Triacylglycerol (16:0/14:0/16:0) (MNXM1094172; biggM:tag160140160)
- 1-hexadecanoyl-sn-glycero-3-phosphoethanolamine (MNXM32511; chebi:73004), C21H44NO7P, charge 0, SMILES CCCCCCCCCCCCCCCC(=O)OC[C@@H](O)COP(=O)([O-])OCC[NH3+]

The same reaction in each source database:
- BiGG PLDAGAT_PALM_MYRS_PALM_PE_10_c (Phospholipid: diacylglycerol acyltransferase (16:0/14:0/16:0)): 1-Acyl-sn-glycero-3-phosphoethanolamine (n-C16:0) + Triacylglycerol (16:0/14:0/16:0) = Phosphatidylethanolamine (dihexadecanoyl, n-C16:0) + 1,2-Diacyl-sn-glycerol(16:0/14:0)
